Organism: Plasmodium falciparum 3D7
Source: Malaria Parasite Metabolic Pathways (MPMP)

Roles in the map and the genes that fill them:
- PF3D7_1201100: RESA-like protein with PHIST and DnaJ domains; MEC domain-containing protein
- PF3D7_1226100: haloacid dehalogenase-like hydrolase, putative
- PF3D7_0927200
- PF3D7_1401500: esterase, putative
- PF3D7_1473700: nucleoporin NUP116/NSP116, putative
- PF3D7_0202200: EMP1-trafficking protein
- PF3D7_0102600
- PF3D7_0114000
- PF3D7_0401800: Plasmodium exported protein (PHISTb), unknown function
- PF3D7_0830500: tryptophan/threonine-rich antigen sporozoite and liver stage tryptophan-rich protein, putative
- PF3D7_0220300
- PF3D7_1221400: inner membrane complex protein 1h, putative
- PF3D7_0215300: acyl-CoA synthetase
- PF3D7_0424300
- PF3D7_1350900
- PF3D7_0424500: serine/threonine protein kinase, FIKK family
- PF3D7_0502400: ring-stage membrane protein 1 merozoite surface protein 8
- PF3D7_0220500: Plasmodium exported protein (hyp2), unknown function
- PF3D7_0731200: Plasmodium exported protein, unknown function
- PF3D7_0424700: serine/threonine protein kinase, FIKK family
- PF3D7_0919200: PPPDE peptidase, putative
- PF3D7_0902300: serine/threonine protein kinase, FIKK family
- PF3D7_1016700: Plasmodium exported protein (PHISTc), unknown function
- PF3D7_0702200: lysophospholipase lpl20
- PF3D7_0702100
- PF3D7_1149300: serine/threonine protein kinase, FIKK family
- PF3D7_1455300: conserved Plasmodium protein, unknown function
- PF3D7_0301800
- PF3D7_0730900: EMP1-trafficking protein
- PF3D7_0726200: serine/threonine protein kinase, FIKK family
- PF3D7_1200700
- PF3D7_0532600: Plasmodium exported protein, unknown function
- PF3D7_0114400
- PF3D7_1474000: probable protein, unknown function
- PF3D7_0805100
- PF3D7_0902600: serine/threonine protein kinase, FIKK family
- PF3D7_1401300: proline aminopeptidase
- PF3D7_1038800: RESA-like protein with PHIST and DnaJ domains? MEC domain-containing protein
- PF3D7_0214300: conserved Plasmodium protein, unknown function
- PF3D7_0629300: phospholipase, putative phosphatidylcholine-sterol acyltransferase, putative
- PF3D7_1370300
- PF3D7_1353100: Plasmodium exported protein, unknown function
- PF3D7_0918700: conserved Plasmodium protein, unknown function
- PF3D7_0730800: Plasmodium exported protein, unknown function
- PF3D7_1148900
- PF3D7_0513300
- PF3D7_1372600: PIR protein rifin
- PF3D7_1313200: methionyl-tRNA formyltransferase, putative
- PF3D7_1113300: UDP-galactose transporter, putative, UGT
- PF3D7_0514500: conserved Plasmodium membrane protein, unknown function
- PF3D7_0104600: conserved Plasmodium protein, unknown function
- PF3D7_1010000: ribosomal protein L43, mitochondrial, putative
- PF3D7_1027600: meiotic recombination protein spo11-2, putative
- PF3D7_0322700
- PF3D7_1229700
- PF3D7_1032600: conserved protein, unknown function
- PF3D7_0931900
- PF3D7_0604600
- PF3D7_0321500: peptidase, putative
- PF3D7_1032200
- PF3D7_0627500: protein DJ-1
- PF3D7_0605100
- PF3D7_0718700: conserved Plasmodium membrane protein, unknown function
- PF3D7_0714400
- PF3D7_1446200: M17 leucyl aminopeptidase
- PF3D7_0521100: conserved Plasmodium protein, unknown function
- PF3D7_1001300
- PF3D7_1030300: conserved Plasmodium protein, unknown function
- PF3D7_1415500
- PF3D7_0806600: kinesin-like protein, putative
- PF3D7_0303600: plasmoredoxin
- PF3D7_1117000: mfs domain-containing protein p115, putative
- PF3D7_1135600: condensin-2 complex subunit d3, putative
- PF3D7_0203800: conserved Plasmodium protein, unknown function
- PF3D7_1439100: DEAD/DEAH box helicase, putative
- PF3D7_0924900: alpha-tubulin N-acetyltransferase, putative
- PF3D7_1121200: conserved Plasmodium protein, unknown function
- PF3D7_1039200
- PF3D7_1465800: dynein beta chain, putative
- PF3D7_0622000

Pathway name: Transcriptomic response of dihydroartemisinin (DHA) treated K1 strain trophozoites

Category: Physiology > Other functional processes
